Peroxynitrite, a potent macrophage-derived oxidizing cytotoxin to combat invading pathogens
Peroxynitrite, a potent macrophage-derived oxidizing cytotoxin to combat invading pathogens. Carolina Prolo, et al. Biofactors. ;40(2):215-225. PMC3997626, F1

PAMPs recognition through TLR-4 leads to the activation of NFκB, which is translocated to the nucleus and moderately enhances the iNOS promoter activity. IFNγ signaling depends on the JAK/STAT pathway. Phosphorylated STAT1α binds to the regulatory region of the iNOS gene and also to that of the IFNγ regulatory factor (IRF-1), which in turn promotes iNOS transcription as well. When both IFNγ and a pathogen motif are present, iNOS expression is maximal.

Text mining of the figure suggests these Homo sapiens genes: IFNG, IL4, IL13, SOAT1, STAT1, STAT2, STAT3, STAT4, STAT6, STAT5A, STAT5B, NFKB1, RELA, RELB, REL, NFKB2, IRF1, NOS2, ISYNA1
